# Chlorquinox
KEGG compound C18936
Also called: 5,6,7,8-Tetrachloroquinoxaline

## Properties
  Formula: C8H2Cl4N2
  Exact mass: 265.8972
  Mol weight: 267.9269

## Classification
  Pesticides > Obsolete pesticides > Fungicides > Others

## Cross-references
  CAS: 3495-42-9
  PubChem: 124489608
  ChEBI: 82077
